kansuinin B
Homo sapiens, Comparative Toxicogenomics Database, MeSH C470413

Interactions in context:
- kansuinin B inhibits the reaction [ABCB11 protein results in increased transport of Taurodeoxycholic Acid] (PMID 35101544)
